Schematic diagram of succinate acid biosynthesis pathway in yeast
Development of a CRISPR/Cas12a genome editing toolbox in Kluyveromyces marxianus and its application in succinic acid biosynthesis. Hao Zha, et al. Synth Syst Biotechnol. 2026 Mar;11(NA). PMC12510058, F6

(A) Schematic diagram of succinate acid biosynthesis pathway in yeast. (B) Comparative analysis of succinate acid production capacity in K. marxianus sdh1, sdh2, sdh3, sdh4A, sdh4B, and sdh5 single-knockout mutants grown in YPD media at 37 °C under shake-flask conditions
